Relations of Homo sapiens QPRT in PathBank, through Pathway Commons
These relations were computed from reaction records, so a cited paper may support only one of the underlying steps.

QPRT catalyses a step that follows the step catalysed by ADCY2; GNAS; MARS1; MAT2A; MAT2B; PCK1.
QPRT catalyses a step that precedes the step catalysed by HPRT1; PRPS1L1.